Automatic matches of the figure's words to Homo sapiens gene names (unchecked): BAK1, BIN2, HAT1, MYBL2, IWS1

Caption: Figure 1. A proposed model for MYBL2/HAT1 functions in the BR pathway. The plants respond to BR signaling and maintain balanced levels of BES1/BZR1, MYBL2 and HAT1 to regulate BR-repressed genes. BIN2 phosphorylation can inhibit BES1/BZR1 functions but active HAT1/MYBL2 functions. Dephosphorylated BES1/BZR1 interact with phosphorylated MYBL2 and phosphorylated HAT1 to regulate BR-repressed genes expression. While MYBL2 does not bind DNA directly, BES1/BZR1 and HAT1 bind to BRRE and HB (Homeobox Binding) site, respectively, in BR-repressed gene promoters. On BR-induced gene promoters, BES1/BZR1 bound to E-box interact with other transcription factors (e.g., BIM1, MYB30, and PIF4, not shown) or regulators such as ELF6/REF and IWS1 to activate gene expression.
Paper: Transcription factors involved in brassinosteroid repressed gene expression and their regulation by BIN2 kinase. Dawei Zhang, et al. Plant Signal Behav. 2014;9:e27849. PMC4091319, F1
Pathway figure: Transcription factors involved in brassinosteroid repressed gene expression and their regulation by BIN2 kinase
